ME 3277
Mus musculus, Comparative Toxicogenomics Database, MeSH C117060

Interactions in context:
- ABCG2 protein affects the transport of ME 3277 (PMID 15846469)
